Pathway figure: Normal downstream pathway of TSC1 and TSC2, and its gene products
Paper: Renal Manifestations of Tuberous Sclerosis Complex. Nikhil Nair, et al. J Kidney Cancer VHL. 2020;7(3):5-19. PMC7478169, F1
Candidate Homo sapiens genes, from OCR of the figure and alias matching: TSC1, TSC2, RHEB, MLST8
Candidate Mus musculus genes, from OCR of the figure and alias matching: Tsc1, Tsc2, Rheb, Mlst8, Mtor

Caption: Normal downstream pathway of TSC1 and TSC2, and its gene products. These proteins are involved in the regulation of cell growth through the phosphatidylinositol 3-kinase signaling pathway (PI3K), an inhibitor of the mammalian target of rapamycin (mTOR). TSC1: tuberous sclerosis complex 1; TSC2: tuberous sclerosis complex 2; Rheb: Ras homolog enriched in brain; GTP: Guanosine triphosphate; Raptor: regulatory-associated protein of mTOR; mLST8: target of rapamycin complex subunit LST8; mTOR: mammalian target of rapamycin.
